Q-linked reactions, other
Homo sapiens, MitoCarta3.0 (Rath et al. 2021, PMID:33174596)

Parent terms: is a Electron carriers

Members (11):
- ETFB (electron transfer flavoprotein subunit beta): (matrix)
- CHDH (choline dehydrogenase): (inner membrane)
- SQOR (sulfide quinone oxidoreductase): (inner membrane)
- GPD2 (glycerol-3-phosphate dehydrogenase 2): (inner membrane)
- DHODH (dihydroorotate dehydrogenase (quinone)): (inner membrane)
- PRODH2 (proline dehydrogenase 2): (inner membrane)
- ETFRF1 (electron transfer flavoprotein regulatory factor 1): (matrix)
- ETFDH (electron transfer flavoprotein dehydrogenase): (inner membrane)
- ETFA (electron transfer flavoprotein subunit alpha): (matrix)
- PRODH (proline dehydrogenase 1): (inner membrane)
- ETFBKMT (electron transfer flavoprotein subunit beta lysine methyltransferase): (matrix)
